iRM23NL: Genome-scale metabolic model of Rothia mucilaginosa DSM20746 (BioModels MODEL2310240001): Lysine biosynthesis
Organism: Rothia mucilaginosa ATCC 25296
6 reactions and 5 genes.

1. Aspartate kinase, EC 2.7.2.4
   L-Aspartate + ATP => 4-Phospho-L-aspartate + ADP  (cytosol)
   Genes: ROTMU0001_RS08675

2. Aspartate-semialdehyde dehydrogenase, EC 1.2.1.11
   L-Aspartate 4-semialdehyde + NADP+ + Phosphate <=> 4-Phospho-L-aspartate + H+ + NADPH  (cytosol)
   Genes: asd

3. Homoserine dehydrogenase (NADPH), EC 1.1.1.3
   L-Homoserine + NADP+ <=> L-Aspartate 4-semialdehyde + H+ + NADPH  (cytosol)
   Genes: ROTMU0001_RS01665

4. Tetrahydrodipicolinate acetyltransferase, EC 2.3.1.-, 2.3.1.89
   Acetyl-CoA + H2O + 2,3,4,5-Tetrahydrodipicolinate <=> N Acetyl L 2 amino 6 oxopimelate + CoA  (cytosol)

5. Diaminopimelate epimerase, EC 5.1.1.7
   LL-2,6-Diaminoheptanedioate => Meso-2,6-Diaminoheptanedioate  (cytosol)
   Genes: dapF

6. Diaminopimelate decarboxylase, EC 4.1.1.20
   Meso-2,6-Diaminoheptanedioate + H+ => CO2 + L-Lysine  (cytosol)
   Genes: ROTMU0001_RS01660